6alpha-Hydroxy-castasterone (cpd14539) in ModelSEED biochemistry

formula C28H50O5, charge 0, mass 466.0; SMILES CC(C)[C@H](C)[C@@H](O)[C@H](O)[C@@H](C)[C@H]1CC[C@H]2[C@@H]3C[C@H](O)[C@H]4C[C@H](O)[C@H](O)C[C@]4(C)[C@H]3CC[C@]12C; InChIKey CVXIEYXJQSRIAC-KLUYZAHOSA-N

Synonyms: (22R,23R,24S)-5alpha-ergostane-2alpha,3alpha,6alpha,22,23-pentol; 6alpha-Hydroxycastasterone; 6alpha-hydroxy-6-deoxocastasterone; 6alpha-hydroxycastasterone; campestan-2alpha,3alpha,6alpha,22R,23R-pentol; hydroxydeoxocastasterone

KEGG C15803; MetaCyc CPD-724; ChEBI 20760

Formed in:
- O2 + 2 H+ + 6-Deoxocastasterone => H2O + 6alpha-Hydroxy-castasterone (rxn07283, EC 1.14.-.-)
- O2 + 6-Deoxocastasterone => 6alpha-Hydroxy-castasterone (rxn30930)
- O2 + Reduced flavoprotein + 6-Deoxocastasterone <=> H2O + Oxidized flavoprotein + 6alpha-Hydroxy-castasterone (rxn39808)
- O2 + 6-Deoxocastasterone + Reduced flavin <=> H2O + H+ + Flavin + 6alpha-Hydroxy-castasterone (rxn42548)
- O2 + 6-Deoxocastasterone + reduced [NADPH--hemoprotein reductase] <=> H2O + H+ + 6alpha-Hydroxy-castasterone + oxidized [NADPH--hemoprotein reductase] (rxn56805)
Consumed in:
- 6alpha-Hydroxy-castasterone => 2 H+ + Castasterone (rxn07284, EC 1.14.-.-)
- O2 + Reduced flavoprotein + 6alpha-Hydroxy-castasterone <=> 2 H2O + Oxidized flavoprotein + Castasterone (rxn39809)
- O2 + 6alpha-Hydroxy-castasterone + Reduced flavin <=> 2 H2O + H+ + Flavin + Castasterone (rxn40815)
- O2 + 6alpha-Hydroxy-castasterone + reduced [NADPH--hemoprotein reductase] <=> 2 H2O + H+ + Castasterone + oxidized [NADPH--hemoprotein reductase] (rxn56806)